# adenosylcobinamide amidohydrolase
KEGG reaction R05226

## Equation
Adenosyl cobyrinate hexaamide + (R)-1-Aminopropan-2-ol <=> Adenosyl cobinamide + H2O

## Compounds
* H2O (C00001, H2O)
* (R)-1-Aminopropan-2-ol (C03194, C3H9NO)
* Adenosyl cobyrinate hexaamide (C06507, C55H77CoN15O11)
* Adenosyl cobinamide (C06508, C58H84CoN16O11)

## Substrate-product pairs
* Adenosyl cobyrinate hexaamide / Adenosyl cobinamide (RC00090)
* (R)-1-Aminopropan-2-ol / Adenosyl cobinamide (RC00096)

## Pathways
* Porphyrin metabolism (map00860)
* Metabolic pathways (map01100)

## Enzymes
* adenosylcobinamide hydrolase (EC 3.5.1.90)

## Orthologs
* adenosylcobinamide hydrolase (cbiZ, K08260)

## Cross-references
* RHEA: 23507
